Class VI

Organism: Bacillus subtilis 168
Source: SubtiWiki functional category

Parent categories: Lifestyles > Sporulation > Sporulation proteins > Spore coat proteins

Genes and their functions:
- cotD (BSU_22200): resistance of the spore
   product: spore coat protein (inner)
   localization: inner spore coat  [PMID 19933362], localization depends on safA  [PMID 22171814]
- cotU (BSU_17670): resistance of the spore
   product: outer spore coat protein
   localization: outer spore coat, localization depends on cotE [PMID 22171814]; the cotC-cotU complex assembles around the forming spore [PMID 18065538]
